Organism: Dictyostelium discoideum (Social amoeba)

Member: LYR motif-containing protein 4, gene lyrm4, UniProt Q54FN9
  Location: Mitochondrion. Nucleus
  Function: Required for nuclear and mitochondrial iron-sulfur protein biosynthesis.

Pathway: iron-sulfur cluster biosynthesis (cofactor biosynthesis) in Dictyostelium discoideum (Social amoeba).
